IL26
Type: protein
Organism: Homo sapiens
Identifier: Q9NPH9
Protein name: Interleukin-26

Targets:
1. IL26 up-regulates IL10RB by binding. PMID 17208301
2. IL26 up-regulates IL20RA by binding. PMID 17208301